MNXR110206: NADPH:oxygen oxidoreductase

Reaction: (1S,4S)-dihydrocarvone (MNXM1864) + H(+) (MNXM1) + O2 (MNXM735438) + NADPH (MNXM738702) = (3S,6R)-6-isopropenyl-3-methyloxepan-2-one (MNXM5373) + NADP(+) (MNXM5) + H2O (WATER)
Mass and charge balanced.
EC numbers: 1.14.13.105 (monocyclic monoterpene ketone monooxygenase)

The same reaction in each source database:
- KEGG R06389 (NADPH:oxygen oxidoreductase): (1S,4S)-Dihydrocarvone + NADPH + Oxygen + H+ <=> (3S,6S)-6-Isopropenyl-3-methyl-2-oxo-oxepanone + NADP+ + H2O
- MetaCyc RXN-9431: (-)-dihydrocarvone + dioxygen + NADPH + H+ => (3S,6S)-6-isopropenyl-3-methyloxepan-2-one + H2O + NADP+
- ModelSEED rxn39705 (NADPH:oxygen oxidoreductase): NADPH + O2 + H+ + (1S,4S)-Dihydrocarvone = H2O + NADP + (3S,6S)-6-Isopropenyl-3-methyl-2-oxo-oxepanone
